Indoleamine 2,3-dioxygenase 1 (gene IDO1, UniProt P14902, HMDBP00437, locus 8p12-p11); also called IDO-1, Indoleamine-pyrrole 2,3-dioxygenase

Organism: Homo sapiens
EC: 1.13.11.52
General function: Involved in heme binding
Specific function: Catalyzes the cleavage of the pyrrol ring of tryptophan and incorporates both atoms of a molecule of oxygen.
Domains: IDO (PF01231)

Reactions:
D-Tryptophan + Oxygen = N'-Formylkynurenine (experimental data)
L-Tryptophan + Oxygen = L-Formylkynurenine (experimental data; R00678)
5-Hydroxy-L-tryptophan + Oxygen = 5-Hydroxy-N-formylkynurenine (experimental data; R02702)
Serotonin + Oxygen = Formyl-5-hydroxykynurenamine (experimental data; R02909)
Melatonin + Oxygen = Acetyl-N-formyl-5-methoxykynurenamine (experimental data; R03628)

Pathways:
African trypanosomiasis (map05143); L-tryptophan degradation via kynurenine pathway; Tryptophan metabolism (map00380); Tryptophan metabolism (map00380)

Associated metabolites:
Heme; Serotonin; 5-Hydroxy-L-tryptophan; L-Tryptophan (PMID 16887964, 17430109, 16842443, 17417651, 17015752, 11752352, 19290871); Oxygen; 5-Hydroxy-N-formylkynurenine; Formyl-5-hydroxykynurenamine; Melatonin (PMID 15636586); D-Tryptophan; N'-Formylkynurenine; L-Formylkynurenine; Acetyl-N-formyl-5-methoxykynurenamine

Gene Ontology:
Biological process: tryptophan catabolic process; tryptophan catabolic process to kynurenine; positive regulation of apoptotic process; response to lipopolysaccharide; behavior; female pregnancy; multicellular organismal response to stress; cytokine production involved in inflammatory response; kynurenic acid biosynthetic process; negative regulation of activated T cell proliferation; negative regulation of interleukin-10 production; negative regulation of T cell apoptotic process; positive regulation of chronic inflammatory response; positive regulation of interleukin-12 production; positive regulation of T cell tolerance induction; positive regulation of type 2 immune response
Cellular component: cytosol; smooth muscle contractile fiber; stereocilium bundle
Function: ion binding; cation binding; metal ion binding; binding; transition metal ion binding; iron ion binding; heme binding
Molecular function: electron carrier activity; oxygen binding; metal ion binding; amino acid binding; heme binding; indoleamine 2,3-dioxygenase activity; tryptophan 2,3-dioxygenase activity

References:
PMID 14702039, PMID 15489334, PMID 2109605, PMID 2326172, PMID 1449503, PMID 17671174, PMID 18026683, PMID 16477023